Curated chemical-gene interactions, Comparative Toxicogenomics Database
Organism: Homo sapiens

The compound results in decreased activity of protein:
- ABCB1, ABCC2, ABCG2 (PMID 29079042)
- CYP2C9, CYP2D6, CYP3A4 (PMID 18420780)
- CYP1A1, CYP1B1 (PMID 33814510)
- CYP1A2 (PMID 8819299)
- CYP2A6 (PMID 10911933)
- HAL (PMID 20880231)

The compound results in increased expression of protein:
- ABCC3, NR0B2, VDR (PMID 30419252)
- BAX, TP53 (PMID 22796345)
- CES2, CYP3A4 (PMID 17003103)

The compound results in decreased expression of protein:
- BCL2, BHLHE40, BIRC5, CASP8, CASP9 (PMID 22796345)
- CYP7A1 (PMID 30419252)

The compound results in increased expression of mRNA:
- ABCB1, ABCC1, ABCG2 (PMID 29079042)
- CES2, CYP3A4 (PMID 17003103)

The compound results in decreased expression of mRNA:
- ABCB4 (PMID 28552422)
- ABCC2 (PMID 29079042)
- BHLHE40 (PMID 22796345)

The compound results in increased activity of protein:
- NR1I2 (PMID 17003103)

The compound analog results in decreased expression of protein:
- TNF (PMID 15052360)

Interactions in context:
- [the compound results in decreased activity of ABCB1 protein] which results in decreased export of and results in increased abundance of Daunorubicin (PMID 29079042)
- Verapamil inhibits the reaction [the compound results in decreased activity of ABCB1 protein] (PMID 29079042)
- Verapamil inhibits the reaction [[the compound results in decreased activity of ABCB1 protein] which results in decreased export of and results in increased abundance of Daunorubicin] (PMID 29079042)
- Indomethacin inhibits the reaction [the compound results in decreased activity of ABCC2 protein] (PMID 29079042)
- Indomethacin inhibits the reaction [[the compound results in decreased activity of ABCC2 protein] which results in decreased export of and results in increased abundance of Daunorubicin] (PMID 29079042)
- [the compound results in decreased activity of ABCC2 protein] which results in decreased export of and results in increased abundance of Daunorubicin (PMID 29079042)
- [the compound results in decreased activity of ABCG2 protein] which results in decreased export of and results in increased abundance of Mitoxantrone (PMID 29079042)
- Novobiocin inhibits the reaction [the compound results in decreased activity of ABCG2 protein] (PMID 29079042)
- Novobiocin inhibits the reaction [[the compound results in decreased activity of ABCG2 protein] which results in decreased export of and results in increased abundance of Mitoxantrone] (PMID 29079042)
- the compound inhibits the reaction [aflatoxin G1 results in increased expression of ATM protein modified form] (PMID 23907605)
- the compound inhibits the reaction [aflatoxin G1 results in increased expression of ATR protein modified form] (PMID 23907605)
- the compound inhibits the reaction [Aflatoxin B1 results in decreased expression of BCL2 protein] (PMID 22743290)
- BHLHE40 protein inhibits the reaction [the compound results in decreased expression of BIRC5 protein] (PMID 22796345)
- BHLHE40 protein inhibits the reaction [the compound results in increased activity of and results in decreased expression of CASP3 protein] (PMID 22796345)
- BHLHE40 protein results in decreased susceptibility to the compound (PMID 22796345)
- the compound inhibits the reaction [aflatoxin G1 results in increased expression of BRCA1 protein modified form] (PMID 23907605)
- the compound inhibits the reaction [Aflatoxin B1 results in increased cleavage of CASP3 protein] (PMID 22743290)
- the compound inhibits the reaction [aflatoxin G1 results in increased expression of CASP3 protein modified form] (PMID 23907605)
- the compound results in decreased expression of and results in increased activity of CASP3 protein (PMID 22796345)
- the compound inhibits the reaction [Tetrachlorodibenzodioxin results in increased expression of CDKN1B protein] (PMID 15157999)
- Dichlororibofuranosylbenzimidazole inhibits the reaction [the compound results in increased expression of CES2 mRNA] (PMID 17003103)
- NR1I2 protein promotes the reaction [the compound results in increased expression of CES2 mRNA] (PMID 17003103)
- the compound inhibits the reaction [aflatoxin G1 results in increased expression of CHEK2 protein modified form] (PMID 23907605)
- the compound inhibits the reaction [Carbaryl results in increased expression of CYP1A1 mRNA] (PMID 9169082)
- the compound inhibits the reaction [CYP2A13 protein results in increased metabolism of 4-(N-methyl-N-nitrosamino)-1-(3-pyridyl)-1-butanone] (PMID 18669584)
- the compound inhibits the reaction [CYP2A13 protein results in increased metabolism of and results in increased activity of 4-(N-methyl-N-nitrosamino)-1-(3-pyridyl)-1-butanone] (PMID 17671098)
- the compound inhibits the reaction [CYP2A13 protein results in increased susceptibility to Aflatoxin B1] (PMID 22743290)
- [the compound results in decreased activity of CYP2A13 protein] which results in decreased susceptibility to Skatole (PMID 20795680)
- the compound inhibits the reaction [CYP2A6 protein results in increased chemical synthesis of 7-hydroxycoumarin] (PMID 21915887)
- the compound inhibits the reaction [CYP2A6 protein results in increased metabolism of coumarin] (PMID 21915887)
- Dichlororibofuranosylbenzimidazole inhibits the reaction [the compound results in increased expression of CYP3A4 mRNA] (PMID 17003103)
- NR1I2 protein promotes the reaction [the compound results in increased expression of CYP3A4 mRNA] (PMID 17003103)
- the compound affects the reaction [VDR protein affects the expression of CYP7A1 protein] (PMID 30419252)
- the compound inhibits the reaction [aflatoxin G1 results in increased expression of H2AX protein modified form] (PMID 23907605)
- VDR protein affects the reaction [the compound results in increased expression of NR0B2 protein] (PMID 30419252)
- the compound inhibits the reaction [Aflatoxin B1 results in increased expression of PARP1 protein modified form] (PMID 22743290)
- the compound inhibits the reaction [Tetrachlorodibenzodioxin results in decreased phosphorylation of RB1 protein] (PMID 15157999)
- the compound inhibits the reaction [aflatoxin G1 results in increased expression of TP53 protein modified form] (PMID 23907605)

Effects on cell and tissue processes:
- the compound inhibits the reaction [Tetrachlorodibenzodioxin results in decreased cell cycle], in Neurons, Cell Line, Tumor (PMID 15157999)
- [the compound co-treated with Vitamin A] results in increased membrane lipid catabolic process (PMID 2368496)
- [[the compound co-treated with Vitamin A] results in increased membrane lipid catabolic process] which results in decreased mitotic cell cycle (PMID 2368496)
- the compound inhibits the reaction [aflatoxin G1 affects positive regulation of apoptotic process], in Bronchi, Epithelial Cells, Cell Line (PMID 23907605)
- the compound promotes the reaction [Cisplatin results in decreased positive regulation of cell population proliferation], in Ovary, Cell Line, Tumor (PMID 29079042)
- the compound promotes the reaction [Daunorubicin results in decreased positive regulation of cell population proliferation], in Stomach, Cell Line, Tumor (PMID 29079042)
- the compound promotes the reaction [Daunorubicin results in decreased positive regulation of cell population proliferation], in Ovary, Cell Line, Tumor (PMID 29079042)
- the compound promotes the reaction [Mitoxantrone results in decreased positive regulation of cell population proliferation], in Mammary Glands, Human, MCF-7 Cells (PMID 29079042)
- the compound results in decreased positive regulation of cell population proliferation, in Stomach, Cell Line, Tumor (PMID 29079042)
- the compound results in decreased positive regulation of cell population proliferation, in Ovary, Cell Line, Tumor (PMID 29079042)
- the compound results in decreased positive regulation of cell population proliferation, in Mammary Glands, Human, MCF-7 Cells (PMID 29079042)
- the compound inhibits the reaction [aflatoxin G1 affects positive regulation of response to DNA damage stimulus], in Bronchi, Epithelial Cells, Cell Line (PMID 23907605)
- the compound inhibits the reaction [aflatoxin G1 affects regulation of cell cycle], in Bronchi, Epithelial Cells, Cell Line (PMID 23907605)
- [the compound results in decreased xenobiotic export from cell] which results in increased response to antineoplastic agent, in Stomach, Cell Line, Tumor (PMID 29079042)
- [the compound results in decreased xenobiotic export from cell] which results in increased response to antineoplastic agent, in Ovary, Cell Line, Tumor (PMID 29079042)
- [the compound results in decreased xenobiotic export from cell] which results in increased response to antineoplastic agent, in Mammary Glands, Human, MCF-7 Cells (PMID 29079042)
- the compound results in increased response to UV-A, in Keratinocytes, Cell Line (PMID 17141480)
- [the compound results in increased response to UV-A] which results in increased activity of CASP3 protein, in Keratinocytes, Cell Line (PMID 17141480)
- [the compound results in increased response to UV-A] which results in increased cleavage of PARP1 protein, in Keratinocytes, Cell Line (PMID 17141480)
- the compound results in decreased xenobiotic export from cell, in Stomach, Cell Line, Tumor (PMID 29079042)
- the compound results in decreased xenobiotic export from cell, in Ovary, Cell Line, Tumor (PMID 29079042)
- the compound results in decreased xenobiotic export from cell, in Mammary Glands, Human, MCF-7 Cells (PMID 29079042)
- [the compound results in decreased xenobiotic export from cell] which results in decreased export of Daunorubicin, in Stomach, Cell Line, Tumor (PMID 29079042)
- [the compound results in decreased xenobiotic export from cell] which results in decreased export of Daunorubicin, in Ovary, Cell Line, Tumor (PMID 29079042)
- [the compound results in decreased xenobiotic export from cell] which results in decreased export of Mitoxantrone, in Mammary Glands, Human, MCF-7 Cells (PMID 29079042)
- the compound inhibits the reaction [[Enzymes and Coenzymes results in increased xenobiotic metabolic process] which results in increased metabolism of saikogenin A], in Liver, Cell-Free System (PMID 35101544)
- the compound inhibits the reaction [[Enzymes and Coenzymes results in increased xenobiotic metabolic process] which results in increased metabolism of saikogenin A analog], in Liver, Cell-Free System (PMID 35101544)
- the compound results in decreased xenobiotic metabolic process, in Microsomes, Liver (PMID 10616189, 19845430)
- [the compound results in decreased xenobiotic metabolic process] which results in decreased chemical synthesis of 4,4'-methanol-bisbenzonitrile, in Microsomes, Liver (PMID 19845430)
- [the compound results in decreased xenobiotic metabolic process] which results in decreased metabolism of nitrosobenzylmethylamine, in Microsomes, Liver (PMID 10616189)
- [the compound results in decreased xenobiotic metabolic process] which results in decreased oxidation of Letrozole, in Microsomes, Liver (PMID 19845430)

Compound: Methoxsalen (MeSH D008730)
